BFAR modulation of the unfolded protein response (UPR) via TMBIM6 (Human)
Organism: Homo sapiens
Type: Gene Ontology causal activity model

Activities:
1. ubiquitin protein ligase activity, enabled by BFAR [PMID 21068390]
   input: TMBIM6 [PMID 21068390]
   occurs in: endoplasmic reticulum membrane [PMID 21068390]
   part of: protein K48-linked ubiquitination (part of proteasome-mediated ubiquitin-dependent protein catabolic process) [PMID 21068390]
   directly negatively regulates (-) step 2 (TMBIM6 endoribonuclease inhibitor activity) [PMID 21068390]

2. endoribonuclease inhibitor activity, enabled by TMBIM6 [PMID 19328063]
   input: ERN1 [PMID 19328063]
   occurs in: endoplasmic reticulum membrane [PMID 25764978]
   part of: negative regulation of IRE1-mediated unfolded protein response [PMID 19328063]
   directly negatively regulates (-) step 3 (ERN1 RNA endonuclease activity) [PMID 19328063]

3. RNA endonuclease activity, enabled by ERN1 [PMID 9637683]
   occurs in: endoplasmic reticulum membrane [PMID 9637683]
   part of: IRE1-mediated unfolded protein response [PMID 28128204]
   indirectly positively regulates (+) step 4 (XBP1 DNA-binding transcription factor activity) [PMID 9637683]

4. DNA-binding transcription factor activity, enabled by XBP1 [PMID 1903538]
   occurs in: nucleus [PMID 16461360]
   part of: IRE1-mediated unfolded protein response [PMID 22013210]

Gene products: BFAR, ERN1, TMBIM6, XBP1